# Dedicator of cytokinesis protein 8 (gene DOCK8, UniProt Q8NF50, HMDBP08359, locus 9p24.3)

Organism: Homo sapiens
General function: Involved in binding
Specific function: Potential guanine nucleotide exchange factor (GEF). GEF proteins activate some small GTPases by exchanging bound GDP for free GTP
Domains: Ded_cyto (PF06920), DUF3398 (PF11878)

## Associated metabolites
Guanosine triphosphate; Guanosine diphosphate; Guanosine monophosphate

## Gene Ontology
Function: binding; nucleotide binding; protein binding; purine nucleotide binding; enzyme regulator activity; guanyl nucleotide binding; guanyl ribonucleotide binding; gtp binding; nucleoside-triphosphatase regulator activity; gtpase regulator activity; guanyl-nucleotide exchange factor activity; enzyme binding; gtpase binding

## References
PMID 14702039, PMID 15489334, PMID 19369195, PMID 15164053, PMID 17974005, PMID 12693554, PMID 12432077, PMID 10729223